Chebulinic acid
KEGG compound C10215

Properties
* Formula: C41H32O27
* Exact mass: 956.1131
* Mol weight: 956.6766

Classification
* Phytochemical compounds > Others > Tannins and galloyl derivatives > Ellagitannins

Cross-references
* CAS: 18942-26-2
* PubChem: 12401
* ChEBI: 3584
* KNApSAcK: C00002912
* 3DMET: B03642
* NIKKAJI: J1.169.423C
